Compound: Costunolide
KEGG compound C09382
Also called: (+)-Costunolide

## Properties
* Formula: C15H20O2
* Exact mass: 232.1463
* Mol weight: 232.32

## Reactions
* Germacrene A acid + [Reduced NADPH---hemoprotein reductase] + Oxygen <=> Costunolide + [Oxidized NADPH---hemoprotein reductase] + 2 H2O (R09575, EC 1.14.14.150, 1.14.13.120)
* 6alpha-Hydroxygermacra-1(10),4,11(13)-trien-12-oate <=> Costunolide + H2O (R12132, EC 1.14.14.150)

## Pathways
* Sesquiterpenoid and triterpenoid biosynthesis (map00909)
* Biosynthesis of secondary metabolites (map01110)

## Classification
* Phytochemical compounds > Terpenoids > Sesquiterpenoids (C15) > Germacrenes

## Cross-references
* CAS: 553-21-9
* PubChem: 11573
* KNApSAcK: C00003240
* NIKKAJI: J22.569J
